Caption: Proposed reactions catalyzed by S. cerevisiae AH22 coexpressing PAL, 4CL, and CHS. PAL (TAL), phenylalanine (tyrosine) ammonia lyase; 4CL, 4-coumarate:CoA ligase; CHS, chalcone synthase; CHI, chalcone isomerase; Padp1, phenylacrylic acid decarboxylase. Overexpressed proteins are shown in bold. The biosynthesis of naringenin in plants is shown in the box.
Paper: Metabolic Engineering of the Phenylpropanoid Pathway in Saccharomyces cerevisiae. Hanxiao Jiang, et al. Appl Environ Microbiol. 2005 Jun;71(6):2962-2969. PMC1151809, F1
Pathway figure: Proposed reactions catalyzed by S
